rargb (ZFIN:ZDB-GENE-070314-1)
GO-CAM causal activity model. Organism: Danio rerio.

Annotated activities:
- rargb acts causally upstream of or within intrahepatic bile duct development [mutant phenotype: PMID 22982668]
- rargb acts causally upstream of or within negative regulation of BMP signaling pathway [mutant phenotype: PMID 22982668]
- rargb acts causally upstream of or within determination of liver left/right asymmetry [mutant phenotype: PMID 22982668]
- rargb acts causally upstream of or within determination of left/right asymmetry in lateral mesoderm [mutant phenotype: PMID 22982668]
- rargb acts causally upstream of or within determination of digestive tract left/right asymmetry [mutant phenotype: PMID 22982668]
- rargb acts causally upstream of or within determination of pancreatic left/right asymmetry [mutant phenotype: PMID 22982668]
- rargb acts causally upstream of or within determination of heart left/right asymmetry [mutant phenotype: PMID 22982668]